Decrease, circulating testosterone levels leads to Increased, Leutinizing hormone (LH)
Key event relationship 3227, AOP-Wiki
Upstream event: Decrease, circulating testosterone levels
Downstream event: Increased, Leutinizing hormone (LH)

Part of:
- Inhibition of 5α-reductase leading to Leydig cell tumors (in rat) (AOP 120)